Ortholog: PLP dependent protein
KEGG ortholog K06997
Symbol: yggS, PROSC

## Diseases
Early-onset vitamin B6-dependent epilepsy (H02250)
Early-onset epilepsy (H02696)

## Functional classification
KEGG Orthology (KO) > Not Included in Pathway or Brite > Unclassified: metabolism > Amino acid metabolism

## Genes in model organisms
Homo sapiens (human): PLPBP
Mus musculus (house mouse): Plpbp
Drosophila melanogaster (fruit fly): CG1983
Caenorhabditis elegans (nematode): F09E5.8
Saccharomyces cerevisiae (budding yeast): YBL036C
Arabidopsis thaliana (thale cress): AT1G11930, AT4G26860
Escherichia coli K-12 MG1655: yggS
Bacillus subtilis subsp. subtilis 168: ylmE
Rattus norvegicus (rat): Plpbp
Danio rerio (zebrafish): plpbp
Schizosaccharomyces pombe (fission yeast): SPOM_SPAC644.09
Oryza sativa japonica (Japanese rice): 4325770, 4337823
Mycobacterium tuberculosis H37Rv: Rv2148c
Pseudomonas aeruginosa PAO1: PA0394
Synechocystis sp. PCC 6803: slr0556

## Cross-references
COG: COG0325

## References
Ito T et al. Conserved pyridoxal protein that regulates Ile and Val metabolism. J Bacteriol 195:5439-49 (2013) doi:10.1128/JB.00593-13
